Compound: beta-D-Fucose
KEGG compound C02095

Properties:
* Formula: C6H12O5
* Exact mass: 164.0685
* Mol weight: 164.16

Cross-references:
* PubChem: 5179
* PDB-CCD: FCB[PDBj]
* NIKKAJI: J625.826C
